Inhibition, Cyclooxygenase activity leads to Reduction, Prostaglandin E2 concentration
Key event relationship 95, AOP-Wiki
Upstream event: Inhibition, Cyclooxygenase activity
Downstream event: Reduction, Prostaglandin E2 concentration

Part of:
- Cyclooxygenase inhibition leading reproductive failure (AOP 28)